Protein: KIF18A (kinesin family member 18A)
Species: Homo sapiens
Database: PhosphoSitePlus regulatory sites
Protein type: Microtubule-binding; Motor
UniProt: Q8NI77

Modified sites with a known effect (4):
- S284 phosphorylation: EGTNINRsLLALGNV | domain Kinesin | function: intracellular localization | process: cell cycle regulation; cell growth, inhibited | PMID 38410188
- S357 phosphorylation: NRAKDIKsSLKSNVL | function: intracellular localization | process: cell cycle regulation; chromatin organization, altered; cytoskeletal reorganization | PMID 37903223
- S674 phosphorylation: TRRKLMPsPLKGQHT | function: molecular association, regulation; enzymatic activity, inhibited | process: cell cycle regulation | protein binding: PPP2R2C (disrupted); PPP2R3B (induced); PPP2R5C (disrupted); PPP2R3A (induced) | PMID 32900880
- S684 phosphorylation: KGQHTLKsPPSQSVQ | function: molecular association, regulation; enzymatic activity, inhibited | process: cell cycle regulation | protein binding: PPP2R2C (disrupted); PPP2R3B (induced); PPP2R5C (disrupted); PPP2R3A (induced) | PMID 32900880
